# (Kdo)1 (Lgro-manHep)1
KEGG glycan G09832

Properties
* Mass: 430.4
* Composition: (Kdo)1 (Lgro-manHep)1

Cross-references
* CCSD
* GlyTouCan: G74933QB
* JCGGDB: JCGG-STR014977
